RHEA:55024: tabersonine 3-oxygenase

Enzyme classification: EC 1.14.14.50, tabersonine 3-oxygenase
Equation: (-)-tabersonine + reduced [NADPH--hemoprotein reductase] + O2 = (3R)-1,2-didehydro-3-hydroxy-2,3-dihydrotabersonine + oxidized [NADPH--hemoprotein reductase] + H2O + H(+)
Participants:
- (-)-tabersonine [tabersoninium(1+)]: CHEBI:57893; formula C21H25N2O2, charge 1; SMILES CC[C@]12C=CC[NH+]3CC[C@]4(C(=C(C(=O)OC)C1)Nc1ccccc14)[C@@H]32
- reduced [NADPH--hemoprotein reductase]: GENERIC:11964; reactive part FMNH2 (CHEBI:57618)
- O2 [dioxygen]: CHEBI:15379; formula O2, charge 0; SMILES O=O
- (3R)-1,2-didehydro-3-hydroxy-2,3-dihydrotabersonine [(3R)-1,2-didehydro-3-hydroxy-2,3-dihydrotabersoninium]: CHEBI:138462; formula C21H25N2O3, charge 1; SMILES CC[C@]12C=CC[NH+]3CC[C@]4(C(=Nc5ccccc54)[C@@](O)(C(=O)OC)C1)[C@@H]32
- oxidized [NADPH--hemoprotein reductase]: GENERIC:11965; reactive part FMN (CHEBI:58210)
- H2O [water]: CHEBI:15377; formula H2O, charge 0; SMILES O
- H(+) [hydron]: CHEBI:15378; formula H, charge 1; SMILES [H+]
Reaction SMILES (left to right): [H][C@]12[NH+]3CC=C[C@@]1(CC)C/C(C(=O)OC)=C1/NC4=CC=CC=C4[C@@]12CC3.CC1=C(C)C=C2C(=C1)NC1=C(NC(=O)NC1=O)N2C[C@H](O)[C@H](O)[C@H](O)COP(=O)([O-])[O-].O=O>>CC[C@]12C=CC[NH+]3CC[C@]4(C(=NC5=C4C=CC=C5)[C@@](O)(C(=O)OC)C1)[C@@H]32.CC1=C(C)C=C2C(=C1)/N=C1/C(=O)[N-]C(=O)N=C1N2C[C@H](O)[C@H](O)[C@H](O)COP(=O)([O-])[O-].[H]O[H].[H+]
Status: approved, chemically balanced.
Cross-references: MetaCyc RXN-18615; KEGG R11811

Enzymes curated in Swiss-Prot (1 proteins, 1 organisms):
- Catharanthus roseus (Madagascar periwinkle) (Vinca rosea): CYP71D1V2, Tabersonine 3-oxygenase (I1TEM1; experimental; PMID:25918424)

Literature: PMID:25918424
